Ortholog: flavin prenyltransferase
KEGG ortholog K03186
Symbol: ubiX, bsdB, PAD1
EC: 2.5.1.129

## Reactions catalysed
4-Hydroxybenzoate <=> Phenol + CO2 (R01238)
4-Coumarate <=> 4-Hydroxystyrene + CO2 (R02952)
Caffeate <=> 3,4-Dihydroxystyrene + CO2 (R03367)
2-Polyprenylphenol + CO2 <=> 4-Hydroxy-3-polyprenylbenzoate (R04985)
3-Octaprenyl-4-hydroxybenzoate <=> 2-Octaprenylphenol + CO2 (R04986)
Dimethylallyl phosphate + Reduced FMN <=> Prenylated FMNH2 + Orthophosphate (R11225)
trans-Anhydromevalonate 5-phosphate <=> Isopentenyl phosphate + CO2 (R12895)

## Pathways
Ubiquinone and other terpenoid-quinone biosynthesis (map00130)
Aminobenzoate degradation (map00627)
Riboflavin metabolism (map00740)
Terpenoid backbone biosynthesis (map00900)
Metabolic pathways (map01100)
Biosynthesis of secondary metabolites (map01110)
Microbial metabolism in diverse environments (map01120)
Degradation of aromatic compounds (map01220)
Biosynthesis of cofactors (map01240)

## Modules
Ubiquinone biosynthesis, prokaryotes, chorismate (+ polyprenyl-PP) => ubiquinol (M00117)
C5 isoprenoid biosynthesis, mevalonate pathway, archaea (M00849)
Ubiquinone biosynthesis, O2-independent, prokaryotes, chorismate (+ polyprenyl-PP) => ubiquinol (M00989)

## Functional classification
Enzymes > 2. Transferases > 2.5  Transferring alkyl or aryl groups, other than methyl groups > 2.5.1  Transferring alkyl or aryl groups, other than methyl groups (only sub-subclass identified to date) > 2.5.1.129  flavin prenyltransferase

## Genes in model organisms
Saccharomyces cerevisiae (budding yeast): PAD1
Escherichia coli K-12 MG1655: ubiX
Bacillus subtilis subsp. subtilis 168: yclB
Pseudomonas aeruginosa PAO1: PA4019
Synechocystis sp. PCC 6803: ubiX

## Cross-references
COG: COG0163

## References
Gulmezian M et al. The role of UbiX in Escherichia coli coenzyme Q biosynthesis. Arch Biochem Biophys 467:144-53 (2007) doi:10.1016/j.abb.2007.08.009
White MD et al. UbiX is a flavin prenyltransferase required for bacterial ubiquinone biosynthesis. Nature 522:502-6 (2015) doi:10.1038/nature14559
Lin F et al. Isofunctional enzymes PAD1 and UbiX catalyze formation of a novel cofactor required by ferulic acid decarboxylase and 4-hydroxy-3-polyprenylbenzoic acid decarboxylase. ACS Chem Biol 10:1137-44 (2015) doi:10.1021/cb5008103
Lupa B et al. Properties of the reversible nonoxidative vanillate/4-hydroxybenzoate decarboxylase from Bacillus subtilis. Can J Microbiol 54:75-81 (2008) doi:10.1139/w07-113
